PDZK1: innate immunity interactions
Curated in InnateDB. Organism: Homo sapiens.

PDZK1 interacts with Nos2 (physical association; Nos2 dna). pull down, epithelial cell of lung, lung adenocarcinoma cell line, PMID 17507652; coimmunoprecipitation, epithelial cell of lung, lung adenocarcinoma cell line, PMID 17507652
SSTR5 interacts with PDZK1 (physical association). two hybrid, PMID 16012170
SSTR5 physically interacts with PDZK1 (physical interaction). pull down, PMID 16012170